A KEGG ortholog group

## Reactions catalysed
  2-Hydroxy-6-oxo-7-methylocta-2,4-dienoate + H2O <=> 2-Methylpropanoate + 2-Hydroxy-2,4-pentadienoate (R05364)

## Pathways
  Xylene degradation (map00622)
  Metabolic pathways (map01100)
  Microbial metabolism in diverse environments (map01120)
  Degradation of aromatic compounds (map01220)

## Modules
  Cumate degradation, p-cumate => 2-oxopent-4-enoate + 2-methylpropanoate (M00539)

## Functional classification
  Dioxygenases [br01602.html] > Dioxygenases in aromatic ring cleavage

The ortholog described above: HOMODA hydrolase
KEGG ortholog K10623
Symbol: cmtE
EC: 3.7.1.-

## Cross-references
  GO: 0018767

## References
  Eaton RW. p-Cumate catabolic pathway in Pseudomonas putida Fl: cloning and characterization of DNA carrying the cmt operon. J Bacteriol 178:1351-62 (1996) PMID:8631713
